Type: complex
Organism: Homo sapiens

Curated causal relations that act on it:
- CARM1 (Histone-arginine methyltransferase CARM1) is a component of [this complex].
  Evidence (PMID 29681515; skeletal muscle): Basal localization of the p38γ/p-Carm1 complex in muscle stem cells occurs via binding to the dystrophin-glycoprotein complex (DGC) through β1-syntrophin. In dystrophin-deficient muscle stem cells undergoing asymmetric division, p38γ/β1-syntrophin interactions are abrogated
- MAPK12 (Mitogen-activated protein kinase 12) is a component of [this complex].
  Evidence (PMID 29681515): Basal localization of the p38γ/p-Carm1 complex in muscle stem cells occurs via binding to the dystrophin-glycoprotein complex (DGC) through β1-syntrophin. In dystrophin-deficient muscle stem cells undergoing asymmetric division, p38γ/β1-syntrophin interactions are abrogated

Regulated entity: MAPK12/CARM1
Identifier: SIGNOR-C218
Members: MAPK12, CARM1